A KEGG ortholog group

## Functional classification
  KEGG Orthology (KO) > Brite Hierarchies > Protein families: metabolism > Peptidases and inhibitors
  Enzymes > 3. Hydrolases > 3.4  Acting on peptide bonds (peptidases) > 3.4.22  Cysteine endopeptidases > 3.4.22.30  this ortholog
  Peptidases and inhibitors > Cysteine peptidases > Family C1: papain family

Name of this ortholog: caricain
KEGG ortholog K20739
EC: 3.4.22.30

## References
  Revell DF et al. Nucleotide sequence and expression in Escherichia coli of cDNAs encoding papaya proteinase omega from Carica papaya. Gene 127:221-5 (1993) PMID:7684720
